actin-related protein 8
KEGG ortholog K11673
Symbol: ACTR8, ARP8, INO80N

Pathways
  ATP-dependent chromatin remodeling (map03082)

Functional classification
  KEGG Orthology (KO) > Brite Hierarchies > Protein families: genetic information processing > Chromosome and associated proteins
  Chromosome and associated proteins > Eukaryotic type > Chromatin remodeling factors > INO80 complex
  Chromosome and associated proteins > Eukaryotic type > Chromatin remodeling factors > INO80 complex (yeast)

Genes in model organisms
  Homo sapiens (human): ACTR8
  Mus musculus (house mouse): Actr8
  Drosophila melanogaster (fruit fly): Arp8
  Saccharomyces cerevisiae (budding yeast): ARP8
  Arabidopsis thaliana (thale cress): ARP9
  Rattus norvegicus (rat): Actr8
  Danio rerio (zebrafish): actr8
  Schizosaccharomyces pombe (fission yeast): arp8
  Oryza sativa japonica (Japanese rice): ARP9

References
  Aoyama N et al. The actin-related protein hArp8 accumulates on the mitotic chromosomes and functions in chromosome alignment. Exp Cell Res 314:859-68 (2008) doi:10.1016/j.yexcr.2007.11.020
